Candidate Homo sapiens genes, from OCR of the figure and alias matching: C2, SKP1

Caption: Consequence of post-translational modification of viral and host proteins during geminiviral pathogenesis. Virus-encoded TrAP inhibits plant defense responses either by modulating the derubylation of CUL1 (removal of RUB, a ubiquitin-like protein, from CULLIN in the active E3 ubiquitin ligase complex inactivates its E3 ligase activity) or by attenuating the degradation of the SAMDC1 enzyme. However, the βC1 protein impairs the ubiquitin degradation pathway and hormonal (jasmonic acid and giberellic acid) signaling by interacting with the E2 conjugating enzyme (UBC3) and SKP1, respectively. Also by inhibiting the kinase activity of MPK4 and MKK2, βC1 protein can possibly prevent the phosphorylation of the target proteins. Furthermore, the NSP is phosphorylated by PERK, which potentiates virus infection by an unknown mechanism. The C1 protein probably helps with virus replication by modulating the SUMOylation of PCNA. Additionally, the C1 protein interacts with histone mono-ubiquitination machinery (UBC2 and HUB1) to facilitate the transcription of viral genes.
Paper: Plant Antiviral Immunity Against Geminiviruses and Viral Counter-Defense for Survival. R. Vinoth Kumar. Front Microbiol. 2019;10:1460. PMC6607972, F4
Pathway figure: Consequence of post-translational modification of viral and host proteins during geminiviral pathogenesis
